Kat2a (MGI:MGI:1343101)
Organism: Mus musculus
Type: Gene Ontology causal activity model

Annotated activities:
- Kat2a has N-acetyltransferase activity; input Ccna2 [direct assay: PMID 20562830]
- Kat2a has chromatin binding; input Mc2r [direct assay: PMID 16109736]
- Kat2a has chromatin binding [direct assay: PMID 23637336]
- Kat2a has histone H3 acetyltransferase activity [direct assay: PMID 17325035]
- Kat2a has histone H3K18 acetyltransferase activity [direct assay: PMID 17325035]
- Kat2a has histone H3K9 acetyltransferase activity [direct assay: PMID 17325035]
- Kat2a has histone H4K12 acetyltransferase activity [direct assay: PMID 17325035]
- Kat2a has histone acetyltransferase activity [direct assay: PMID 9742083]
- Kat2a acts causally upstream of or within neural tube closure [mutant phenotype: PMID 17325035]
- Kat2a acts causally upstream of or within positive regulation of gluconeogenesis (occurs in liver; input G6pc1; input Pck1) [genetic interaction: PMID 24051374]
- Kat2a acts causally upstream of or within regulation of protein stability [sequence orthology: GO_REF:0000008]
- Kat2a acts causally upstream of or within in utero embryonic development [mutant phenotype: PMID 17325035]
- Kat2a acts causally upstream of or within multicellular organism growth [mutant phenotype: PMID 17325035]
- Kat2a acts causally upstream of or within midbrain development [mutant phenotype: PMID 17325035]
- Kat2a acts causally upstream of or within somitogenesis [mutant phenotype: PMID 17325035]
- Kat2a acts causally upstream of or within cell population proliferation (acts on population of fibroblast) [mutant phenotype: PMID 17325035]
- Kat2a acts causally upstream of or within nervous system development [mutant phenotype: PMID 17325035]
- Kat2a acts causally upstream of or within metencephalon development [mutant phenotype: PMID 17325035]
- Kat2a acts causally upstream of or within telencephalon development [mutant phenotype: PMID 17325035]
- Kat2a has protein binding; input Taf12 [physical interaction: PMID 19103755]
- Kat2a has protein binding; input Tada2b [physical interaction: PMID 19103755]
- Kat2a has protein binding; input Wdr5 [physical interaction: PMID 19103755]
- Kat2a has protein binding; input Kat14 [physical interaction: PMID 19103755]
- Kat2a has protein binding; input Crebbp [physical interaction: PMID 9742083]
- Kat2a has protein binding; input Ep300 [physical interaction: PMID 9742083]
- Kat2a has protein binding; input Dr1 [physical interaction: PMID 19103755]
- Kat2a has protein binding; input Mbip [physical interaction: PMID 19103755]
Other statements:
- Kat2a (located in mitotic spindle) [direct assay: PMID 20562830]
- Kat2a (located in nucleus) [direct assay: PMID 20562830]
- Kat2a (part of ATAC complex) [direct assay: PMID 20508642]
- Kat2a (part of ATAC complex) [direct assay: PMID 20562830]
- Kat2a (part of SAGA complex) [direct assay: PMID 19103755]
- Kat2a (part of histone acetyltransferase complex) [direct assay: PMID 9742083]